References for The Chloroplast Outer Membrane Porin (Oep23) Family (TC 1.B.77)

Goetze, T.A., M. Patil, I. Jeshen, B. Bölter, S. Grahl, and J. Soll. (2015). Oep23 forms an ion channel in the chloroplast outer envelope. BMC Plant Biol 15: 47.